Golimumab (USAN/INN)
KEGG drug D04358
Also called: Golimumab (genetical recombination) (JAN); Golimumab (genetical recombination) [Golimumab biosimilar 1] (JAN); Simponi (TN)

[Properties]
- Formula: C6530H10068N1752O2026S44
- Exact mass: 146852.6362
- Mol weight: 146943.27
- Type: Monoclonal antibody

[Efficacy]
- Anti-inflammatory, Antirheumatic, Anti-TNF-alpha antibody

[Diseases]
- Rheumatoid arthritis
- Psoriatic arthritis
- Ankylosing spondylitis
- Ulcerative colitis

[Targets]
- TNF (TNFA, TNFSF2)

[Pathways of the targets]
- MAPK signaling pathway (hsa04010)
- Cytokine-cytokine receptor interaction (hsa04060)
- Apoptosis (hsa04210)
- TGF-beta signaling pathway (hsa04350)
- Osteoclast differentiation (hsa04380)
- Fc epsilon RI signaling pathway (hsa04664)
- Adipocytokine signaling pathway (hsa04920)
- Inflammatory bowel disease (hsa05321)
- Rheumatoid arthritis (hsa05323)

[Class]
- Anti-inflammatory
- DG01985  Disease modifying anti-rheumatic drug (DMARD)
- DG01936  TNF inhibitor

[Classification]
- Anatomical Therapeutic Chemical (ATC) classification > L ANTINEOPLASTIC AND IMMUNOMODULATING AGENTS > L04 IMMUNOSUPPRESSANTS > L04A IMMUNOSUPPRESSANTS > L04AB Tumor necrosis factor alpha (TNF-alpha) inhibitors > L04AB06 Golimumab
- USP drug classification > Immunological Agents > Immunosuppressants > Tumor Necrosis Factor (TNF) Blockers > Golimumab
- Therapeutic category of drugs in Japan > 3  Agents affecting metabolism > 39  Other agents affecting metabolism > 399  Miscellaneous > 3999  Others
- Drug groups > Anti-inflammatory > DG01985  Disease modifying anti-rheumatic drug (DMARD) > DG01936  TNF inhibitor
- Drug classes > Immunological agent > DG01936  TNF inhibitor
- Drug classes > Antirheumatic agent > DG01985  Disease modifying anti-rheumatic drug (DMARD)
- Target-based classification of drugs > Signaling molecules and receptors > Cytokines > Tumor necrosis factors > TNF (TNFA, TNFSF2)
- New drug approvals in the USA [br08319.html] > New molecular entities and new therapeutic biological products
- New drug approvals in Europe [br08329.html] > European public assessment reports (EPAR) authorised medicine
- New drug approvals in Japan [br08318.html] > Drugs with new active ingredients
- New drug approvals in the USA, Europe and Japan [br08328.html] > Approval dates by FDA, EMA and PMDA

[Comment]
- Therapeutic category: 3999
- ATC code: L04AB06
- Product: D04358<JP/US>

[Cross-references]
- CAS: 476181-74-5
- PubChem: 47206264
